PPARA (peroxisome proliferator-activated receptor alpha)
Signalling relations curated in SPIKE. Organism: Homo sapiens.

- Member of: PPARs (family)
- Upstream: MIR22 inhibits (-) PPARA. Luciferase activity assay [Iliopoulos 2008, PMID 19011694]
- Upstream: FOXO1 activates (+) the regulation of LPL by PPARA, acting on PPARA [van der Vos 2008, PMID 18391971]
- Upstream: HNF4A regulates (effect not stated) PPARA by transcription regulation [Pineda Torra 2002, PMID 11981036]
- Downstream: PPARA inhibits (-) FOXO1 by transcription regulation [Qu 2007, PMID 16985262] [van der Vos 2008, PMID 18391971]
- Downstream: PPARA activates (+) LPL by transcription regulation [van der Vos 2008, PMID 18391971] [Qu 2010, PMID 20813756]
- Downstream: PPARA inhibits (-) Foxos by physical interaction, acting on FOXO1 [van der Vos 2008, PMID 18391971]
- Downstream: PPARA activates (+) ELOVL7 by transcription regulation [Qu 2010, PMID 20813756]
- Downstream: PPARA activates (+) CRAT by transcription regulation [Qu 2010, PMID 20813756]
- Downstream: PPARA activates (+) CYP4A11 by transcription regulation. Homologous to mouse CYP4A10
- Downstream: PPARA activates (+) ACOT1 by transcription regulation [Qu 2010, PMID 20813756]
- Downstream: PPARA activates (+) CIDEC by transcription regulation [Qu 2010, PMID 20813756]
- Downstream: PPARA activates (+) FABP3 by transcription regulation [Qu 2010, PMID 20813756]
- Downstream: PPARA activates (+) FABP4 by transcription regulation [Qu 2010, PMID 20813756]
- Downstream: PPARA activates (+) ACOX1 by transcription regulation [Qu 2010, PMID 20813756]
- Interacts with: ALG1 [PMID 12039952]; HNF4A [PMID 10744771, 15067378]; GADD45G (IP) [PMID 16189514]; NCOR1 (IP) [PMID 16713569]; HSP90AA1 (IP) [PMID 16189514]; NRIP1 (IP) [PMID 16189514]; PER2 (IP) [PMID 20159955]; GADD45A (IP) [PMID 16189514]; DUT (IP) [PMID 16189514]; NRBF2 (IP) [PMID 16189514]; NCOR2 [PMID 11845213]; RXRG (IP) [PMID 16169070]; RXRA (IP) [PMID 16189514]; PRMT2 (Y2H) [PMID 17145710]; NR1H3 (IP) [PMID 16189514]; FABP1 (IP) [PMID 16189514]; CHD9 (Y2H) [PMID 17145710]; RELA (IP) [PMID 16189514]; STAC3 (IP) [PMID 16189514]